MNXR194120: reaction in the MetaNetX namespace

Reaction: L-lysyl-[protein] (MNXM1091310) + (8S)-8-amino-7-oxononanoate (MNXM726864) + NADPH (MNXM738702) = N(6)-[(2S,3R)-2-amino-8-carboxyoctan-3-yl]-L-lysyl-[protein] (MNXM1134990) + NADP(+) (MNXM5) + H2O (WATER)
Not balanced or not checked.
Compounds:
- L-lysyl-[protein] (MNXM1091310; rheaG:9752)
- (8S)-8-amino-7-oxononanoate (MNXM726864; chebi:149468), C9H17NO3, charge 0, SMILES C[C@H]([NH3+])C(=O)CCCCCC(=O)[O-]
- NADPH (MNXM738702; chebi:57783), C21H26N7O17P3, charge -4, SMILES NC(=O)C1=CN([C@@H]2O[C@H](COP(=O)([O-])OP(=O)([O-])OC[C@H]3O[C@@H](N4C=NC5=C4N=CN=C5N)[C@H](OP(=O)([O-])[O-])[C@@H]3O)[C@@H](O)[C@H]2O)C=CC1
- N(6)-[(2S,3R)-2-amino-8-carboxyoctan-3-yl]-L-lysyl-[protein] (MNXM1134990; rheaG:16405)
- NADP(+) (MNXM5; chebi:58349), C21H25N7O17P3, charge -3, SMILES NC(=O)C1=CC=C[N+]([C@@H]2O[C@H](COP(=O)([O-])OP(=O)([O-])OC[C@H]3O[C@@H](N4C=NC5=C4N=CN=C5N)[C@H](OP(=O)([O-])[O-])[C@@H]3O)[C@@H](O)[C@H]2O)=C1
- H2O (WATER; mnx:WATER), H2O, charge 0, SMILES [H]O[H]

The same reaction in each source database:
- Rhea 63664: (8S)-8-amino-7-oxononanoate + L-lysyl-[protein] + NADPH + H(+) = N(6)-[(2S,3R)-2-amino-8-carboxyoctan-3-yl]-L-lysyl-[protein] + NADP(+) + H2O
